Organisms with evidence: not recorded in this copy
Source: MetaCyc

Reaction steps:
1. malonylgenistin + H2O => H+ + malonate + genistin
   enzyme: isoflavone-7-O-glucoside-6''-O-malonate malonylesterase, gene not recorded; activated by succinate, (S)-malate, D-threo-isocitrate, citrate; inhibited by p-hydroxymercuribenzoate, Hg2+
   follows step 4
2. genistin + H2O => genistein + D-glucopyranose + H+ (EC 3.2.1.62)
   enzyme: isoflavone-7-O-glucoside β-glucosidase, gene not recorded; inhibited by Hg2+
   follows step 3
3. UDP-α-D-glucose + genistein => genistin + UDP (EC 2.4.1.170)
   enzyme: isoflavone-7-O-glucosyltransferase, gene not recorded
4. genistin + malonyl-CoA => malonylgenistin + coenzyme A (EC 2.3.1.115)
   enzyme: isoflavone-7-O-glucoside-6''-O-malonyltransferase, gene not recorded
   follows step 1

Pathway name: genistein conjugates interconversion

Identifier: PWY-2345
Synonyms: genistein conjugate pool
Pathway class: Isoflavonoid Phytoalexin Biosynthesis; Isoflavonoid Biosynthesis; Metabolite Interconversion
Linked pathways: genistein -> isoflavonoid biosynthesis II
Expected taxonomic range: Fabaceae
Expected taxonomic range: Fabaceae
